Caption: Overview of uptake of dsRNA by the cell to trigger RNAi and possible mechanisms of interference by persistent RNA (or DNA) virus infection. As an example, a gut epithelial cell is shown. Note that many of the proposed mechanisms are hypothetical. DsRNA is taken up from the gut content by endocytosis (“environmental RNAi”) and hypothetically may be presented, by an unknown mechanism, at the late endosomal stage to the RNAi machinery (siRISC complexes containing Dicer-2 and Ago-2). Alternatively, internalized dsRNA can be degraded in lysosomes. Cytoplasmic RNA virus infection can interfere with the RNAi machinery by the production of protein viral suppressors of RNAi (VSRs) and by the generation of large amounts of RNAs (including defective interfering RNAs) and small RNAs (sRNAs) that will “overflow” the RNAi machinery. Virus-derived pathogen-associated molecular patterns (PAMPs; for instance dsRNA) can also interact with pathogen recognition receptors (PRRs; for instance helicase domain of Dicer-2) to activate innate immune pathways that will establish a general “antiviral state” in the cells. If such an alternative pathway exists to control persistent virus infection, the maintenance costs for effective RNAi may become too high and deficiencies in the RNAi machinery may accumulate. The establishment of such hypothetical general “antiviral state” could also occur during nuclear DNA virus infection, for instance through the modulation of host miRNAs or the production of viral miRNAs (which are assembled in miRISC complexes containing Dicer-1 and Ago-1). The local antiviral response can hypothetically also result in the secretion of cytokine-like factors that will spread through the insect body to establish a systemic antiviral reaction.
Paper: The possible impact of persistent virus infection on the function of the RNAi machinery in insects: a hypothesis. Luc Swevers, et al. Front Physiol. 2013;4:319. PMC3817476, F1
Pathway figure: Overview of uptake of dsRNA by the cell to trigger RNAi and possible mechanisms of interference by persistent RNA (or DNA) virus infection
